MNXR171283: amino-acid racemase

Reaction: L-asparagine (MNXM1107821) = D-asparagine (MNXM7235)
Mass and charge balanced.
Compounds:
- L-asparagine (MNXM1107821; chebi:58048), C4H8N2O3, charge 0, SMILES NC(=O)C[C@H]([NH3+])C(=O)[O-]
- D-asparagine (MNXM7235; chebi:74337), C4H8N2O3, charge 0, SMILES NC(=O)C[C@@H]([NH3+])C(=O)[O-]
EC numbers: 5.1.1.10 (amino-acid racemase)

The same reaction in each source database:
- MetaCyc RXN-20896: L-asparagine <=> D-asparagine
- Rhea 59280: L-asparagine = D-asparagine
